Chronic wasting disease (CWD) transmission pathway based on predator selectivity of diseased animals (Packer et al
White-tailed deer scavenging community in a chronic wasting disease-endemic region and considerations for prion movement. Marcelo H. Jorge, et al. Sci Rep. 2026;16(NA). PMC13284344, F1

Potential chronic wasting disease (CWD) transmission pathway based on predator selectivity of diseased animals (Packer et al.36), the ability of some predators and scavengers to pass CWD prions through their digestive tract (Nichols et al.38), prions binding to soils (Wyckoff et al.40) and plant absorption of prions (Pritzkow et al.42,90). Prion symbols denote organisms and matter in which the prions reside, and the question mark symbols denote untested links (in contrast to the cited literature) in the pathway
